Organism: Saccharomyces cerevisiae S288C
Source: CYC2008 curated catalogue

Subunits:
- MRS11
- TIM9

Method: Affinity Capture-Western,Co-purification
References: PMID 9822593

Complex: mitochondrial intermembrane space protein transporter complex